Reaction: 1,4-naphthoquinone (MNXM1363365) + CO (MNXM726637) + H2O (WATER) = CO2 (MNXM13) + naphthalene-1,4-diol (MNXM6355)
Mass and charge balanced.

The same reaction in each source database:
- SABIO-RK: H2O + Carbon monoxide + 1,4-Naphthoquinone = CO2 + Hydronaphthoquinone

Names: aerobic carbon monoxide dehydrogenase
EC numbers: 1.2.5.3 (aerobic carbon monoxide dehydrogenase)
Source identifiers: SABIO-RK 15147
MetaNetX MNXR172920
